Organism: Homo sapiens

Subunits
Neuropilin-1 (NRP1, UniProt O14786). The membrane-bound isoform 1 is a receptor involved in the development of the cardiovascular system, in angiogenesis, in the formation of certain neuronal circuits and in organogenesis outside the nervous system. It mediates the chemorepulsant activity of semaphorins. It binds to semaphorin 3A, The PLGF-2 isoform of PGF, The VEGF-165 isoform of VEGF and VEGF-B. Coexpression with KDR results in increased VEGF-165 binding to KDR as well as increased chemotaxis. It may regulate VEGF-induced angiogenesis.
Plexin-D1 (PLXND1, UniProt Q9Y4D7). Cell surface receptor for SEMA4A and for class 3 semaphorins, such as SEMA3A, SEMA3C and SEMA3E. Plays an important role in cell-cell signaling, and in regulating the migration of a wide spectrum of cell types. Regulates the migration of thymocytes in the medulla. Regulates endothelial cell migration. Plays an important role in ensuring the specificity of synapse formation. Required for normal development of the heart and vasculature (By similarity). Mediates anti-angiogenic signaling in response to SEMA3E.

Enzyme or complex: Nrp1-PlexinD1 complex